One subsystem of OptFlux repository model iMH805_775, a genome-scale metabolic model of Saccharomyces cerevisiae: 1 reaction.

1. Taurine dioxygenase
   2-Oxoglutarate + O2 + Taurine <-> Aminoacetaldehyde + CO2 + H+ + Sulfite + Succinate  (cytoplasm)
   Evidence: PMID 10482536

Subsystem: Taurine Metabolism